# dihydrochelirubine:NAD+ oxidoreductase
KEGG reaction R10800

[Equation]
Dihydrochelirubine + NAD+ <=> Chelirubine + NADH + H+

[Compounds]
NAD+ (C00003, C21H28N7O14P2)
NADH (C00004, C21H29N7O14P2)
H+ (C00080, H)
Dihydrochelirubine (C05194, C21H17NO5)
Chelirubine (C06327, C21H16NO5)

[Substrate-product pairs]
NAD+ / NADH (RC00001)
Dihydrochelirubine / Chelirubine (RC01204)

[Enzymes]
sanguinarine reductase (EC 1.3.1.107)

[Cross-references]
RHEA: 41667
